MNXR151253: Isomerization (C10:1), Peroxisomal

Reaction: (2E)-decenoyl-CoA = (3E)-decenoyl-CoA
Mass and charge balanced.
Compounds:
- (2E)-decenoyl-CoA (MNXM1104631; chebi:61406), C31H48N7O17P3S, charge -4, SMILES CCCCCCC/C=C/C(=O)SCCNC(=O)CCNC(=O)[C@H](O)C(C)(C)COP(=O)([O-])OP(=O)([O-])OC[C@H]1O[C@@H](N2C=NC3=C2N=CN=C3N)[C@H](O)[C@@H]1OP(=O)([O-])[O-]
- (3E)-decenoyl-CoA (MNXM1105996; chebi:84793), C31H48N7O17P3S, charge -4, SMILES CCCCCC/C=C/CC(=O)SCCNC(=O)CCNC(=O)[C@H](O)C(C)(C)COP(=O)([O-])OP(=O)([O-])OC[C@H]1O[C@@H](N2C=NC3=C2N=CN=C3N)[C@H](O)[C@@H]1OP(=O)([O-])[O-]
EC numbers: 5.3.3; 5.3.3.8 (Delta(3)-Delta(2)-enoyl-CoA isomerase)

The same reaction in each source database:
- BiGG FAOXC101x (Isomerization (C10:1), Peroxisomal): Trans-Dec-2-enoyl-CoA = 3-Decenoyl Coenzyme A
- BiGG RE3628M (Dodecenoyl Coenzyme A Isomerase): 3-Decenoyl Coenzyme A = Trans-Dec-2-enoyl-CoA
- MetaCyc RXN-14804: (3E)-dec-3-enoyl-CoA <=> (2E)-dec-2-enoyl-CoA
- Rhea 45752: (3E)-decenoyl-CoA = (2E)-decenoyl-CoA
- SABIO-RK 11323: trans-3-Decenoyl-CoA = trans-Dec-2-enoyl-CoA
- ModelSEED rxn44585: (3E)-dec-3-enoyl-CoA = (2E)-Decenoyl-CoA
- VMH FAOXC101m: 3-decenoylcoa => trans-Dec-2-enoyl-CoA
- VMH FAOXC101x: 3-decenoylcoa => trans-Dec-2-enoyl-CoA
- VMH RE3628M: trans-Dec-2-enoyl-CoA => 3-decenoylcoa
